# MEIS2
Type: protein
Organism: Homo sapiens
Identifier: O14770
Protein name: Homeobox protein Meis2

Curated causal relations that act on it:
KLF4 (Krueppel-like factor 4) up-regulates the activity of MEIS2 by binding.
  Evidence (PMID 21746878; Homo sapiens): We show that the Pbx1 and Meis2 homeodomain proteins interact with Klf4 and can be recruited to DNA elements comprising a Klf4 site or G C box, with adjacent Meis and Pbx sites. Meis2d and Pbx1a activate expression of p15(Ink4a) and E-cadherin, dependent on the Meis2d transcriptional activation domain. We suggest a model in which genes with Klf4 sites can be cooperatively activated by Meis2/Pbx1 and Klf4, dependent primarily on recruitment by Klf4.